# Pwp1 (PWP1 homolog, endonuclein)

Organism: Mus musculus
Source: TRRUST v2
Content: regulatory links found by sentence-based text mining and checked by hand

Targets, direction not stated (1):
- Stat3 (signal transducer and activator of transcription 3): PMID 25335925
